YIPF3 (Yip1 domain family, member 3)
Signalling relations curated in SPIKE. Organism: Homo sapiens.

Interacts with: YIPF4 (Y2H) [PMID 16189514, 17145710]; PLSCR1 (Y2H) [PMID 16189514, 17145710]